The Lacticin 481 (Lacticin 481) Family (TC 1.C.21)

Transporter Classification Database family. Class 1: Channels/Pores; subclass 1.C: Pore-Forming Toxins (Proteins and Peptides). Superfamily: 481 Lantibiotic Bacteriocin (La-Ba) Superfamily. 20 transport systems.

1.C.21.1.1  Class I lantibiotic bacteriocin Lacticin 481 Gram-positive bacteria Lacticin 481 of Lactococcus lactis
  Substrates: water, molecule, polyelectrolyte macromolecule
  Protein: lctA (P36499) - Lantibiotic lacticin-481 - Lactococcus lactis subsp. lactis (Streptococcus lactis) - Secreted
  PMIDs: 8344922, 8017945, 16348628, 8764998
  Pfam: PF04604

1.C.21.1.2  Class I lantibiotic bacteriocin Variacin precursor Gram-positive bacteria Variacin of Micrococcus varians
  Substrates: water, molecule, polyelectrolyte macromolecule
  Protein: Q50848 - Variacin - Micrococcus varians - Secreted
  PMIDs: 8633879
  Pfam: PF04604

1.C.21.1.3  Class I lantibiotic bacteriocin Streptococcin A-M29 precursor Gram-positive bacteria Streptococcin A of Streptococcus pyogenes
  Substrates: water, molecule, polyelectrolyte macromolecule
  Protein: scnA' (Q54957) - Lantibiotic streptococcin A-M49 - Streptococcus pyogenes serotype M49 - Secreted
  PMIDs: 7993103
  Pfam: PF04604

1.C.21.1.4  Class I lantibiotic bacteriocin Salivaricin A precursor Gram-positive bacteria Salivaricin A precursor of Streptococcus salivarius
  Substrates: water, molecule, polyelectrolyte macromolecule
  Protein: salA (P36500) - Lantibiotic salivaricin-A - Streptococcus salivarius - Secreted
  PMIDs: 8357242
  Pfam: PF04604

1.C.21.1.5  Nukacin ISK-1 of 57 aas (Okuda et al., 2008). It is active on Gram-positive bacteria, including Lactobacillus sakei, Leuconostoc mesenteroides and Pediococcus pentosaceus. The bactericidal activity is based on depolarization of energized bacterial cytoplasmic membranes, initiated by the formation of aqueous transmembrane pores (Aso et al. 2004). It is processed and secreted by NukT (TC# 3.A.1.111.7) (Zheng et al. 2017).
  Example: Nukacin ISK-1 of Staphylococcus warneri (Q9KWM4) [Gram-positive bacteria]
  Substrates: water, molecule, polyelectrolyte macromolecule
  Protein: nukA (Q9KWM4) - Lantibiotic nukacin - Staphylococcus warneri - Secreted
  Structures: 5Z5Q, 5Z5R
  PMIDs: 11193411, 15322349, 15737403, 16233732, 16957223
  Pfam: PF04604

1.C.21.1.6  Cyclic bacteriocin, Group II, Butyrivibriocin ARIO (BviA; 80 aas)
  Example: BviA of Butyrivibrio fibrisolvens (Q99Q15) [Firmicutes]
  Substrates: water, molecule, polyelectrolyte macromolecule
  Protein: Q99Q15 - Butyrivibriocin - Butyrivibrio fibrisolvens
  Pfam: PF04604

1.C.21.1.7  Salivaricin 9 (SivA; 56 aas; 1 or 2 TMSs) (Wescombe et al., 2011)
  Example: SivA of Strepococcus salivarius (Q09I51) [Firmicutes]
  Substrates: water, molecule, polyelectrolyte macromolecule
  Protein: Q09I51 - SivA - Streptococcus salivarius
  PMIDs: 21310787
  Pfam: PF04604

1.C.21.1.8  Lantibiotic nukacin (Nukacin KQ-1) (Nukacin KQU-131)nukA of Staphylococcus hominis
  Substrates: water, molecule, polyelectrolyte macromolecule
  Protein: nukA (B5MFD0) - Lantibiotic nukacin - Staphylococcus hominis - Secreted
  PMIDs: 18685189
  Pfam: PF04604

1.C.21.1.9  Macedocin, McdA1, a pore-forming lantibiotic of 53 aas
  Example: Macedocin of Streptococcus macedonicus
  Substrates: molecule
  Protein: A6MER2 - Lantibiotic - Streptococcus macedonicus

1.C.21.1.10  Mutacin II (Mutacin-2) of 53 aas. It dissipates the pmf and the H+ gradient and interfers with energy metabolism (Chikindas et al. 1995).
  Example: Mutacin-2 of Streptococcus mutans
  Protein: mutA (O54329) - Lantibiotic mutacin-2 - Streptococcus mutans

1.C.21.2.1  Putative lantibiotic bacteriocin precursor of 71 aas (van Heel et al. 2013).
  Example: Bacteriocin of Streptococcus pneumoniae [Firmicutes]
  Substrates: water, molecule, polyelectrolyte macromolecule
  Protein: B8ZK92 - Putative lantibiotic - Streptococcus pneumoniae (strain ATCC 700669 / Spain 23F-1)

1.C.21.2.2  Lichenicidin prepeptide, LanA of 68 aas
  Example: Lichenicidin of Bacillus licheniformis [Firmicutes]
  Substrates: water, molecule, polyelectrolyte macromolecule
  Protein: R9TNV8 - Lichenicidin prepeptide LanA-like protein - Bacillus licheniformis 9945A

1.C.21.2.3  Lantibiotic, mersacidin, of 69 aas
  Example: Mersacidin of Bacillus halodurans [Firmicutes]
  Substrates: water, molecule, polyelectrolyte macromolecule
  Protein: Q9KFM5 - Lantibiotic mersacidin - Bacillus halodurans (strain ATCC BAA-125 / DSM 18197 / FERM 7344 / JCM 9153 / C-125)

1.C.21.2.4  Two component Lacticin 3147 (Ltnα of 59 aas and Ltnβ of 65 aas (Draper et al. 2015). Lacticin 3147 and other lantibiotics target Lipid II to inhibit cell wall synthesis, and then form pores in the membrane (Biswas and Biswas 2014). They target a large number of bacteria, and several mechanisms of pore-formation have been proposed (Draper et al. 2015).
  Example: Lactincin 3147 of Streptococcus mutans [Firmicutes]
  Substrates: water, molecule, polyelectrolyte macromolecule
  Proteins: ltnA1 (O87236) - Lantibiotic lacticin 3147 A1 - Lactococcus lactis subsp. lactis (Streptococcus lactis) - Secreted; ltnA2 (O87237) - Lantibiotic lacticin 3147 A2 - Lactococcus lactis subsp. lactis (Streptococcus lactis)

1.C.21.2.5  Uncharacterized protein of 55 aas
  Example: UP of Clostridium saccharobutylicum [Firmicutes]
  Protein: U5MQD3 - Uncharacterized protein - Clostridium saccharobutylicum DSM 13864

1.C.21.2.6  Lantibiotic, mersacadin, MrsA, of 58 aa
  Example: MrsA of Bacillus subtilis [Firmicutes]
  Substrates: water, molecule, polyelectrolyte macromolecule
  Protein: K7WZQ7 - Lantibiotic mersacidin - Bacillus subtilis

1.C.21.2.7  Uncharacterized protein of 72 aas and 1 TMS. Shows sequence similarity with members of both lantibiotic families, 1.C.21 and 1.C.60.
  Example: UP of Lentibacillus amyloliquefaciens
  Protein: WP_068444985.1 - hypothetical protein - Lentibacillus amyloliquefaciens

1.C.21.2.8  Vagococcin T bacteriocin (a two-Peptide Lantibiotic) of 75 aas and 1 C-terminal TMS. It kills many Gram-positive firmicutes.
  Example: Vagococcin T of Vagococcus fluvialis
  Protein: URZ88908.1 - vagococcin T vcnA1 peptide - Vagococcus fluvialis

1.C.21.3.1  Bactofencin A family cationic bacteriocin of 53 aas and 0 TMSs (Anjana and Tiwari 2022).
  Example: Bacteriocin of Ligilactobacillus salivarius
  Substrates: molecule
  Protein: WP_170102510.1 - bactofencin A family cationic bacteriocin - Ligilactobacillus salivarius

1.C.21.3.2  Bactofencin A family cationic bacteriocin of 51 aas.
  Example: Bactofencin A of Lactobacillus sp. AN1001
  Protein: MEY8736510.1 - bactofencin A family cationic bacteriocin - Lactobacillus sp. AN1001